Pathway: L-phenylalanine degradation
Organism: Myxococcus xanthus (strain DK1622)

Class: Amino-acid degradation

Sub-pathway: acetoacetate and fumarate from L-phenylalanine
Step 4 of 6: Homogentisate 1,2-dioxygenase, gene hmgA (MXAN_2787), UniProt Q1D8L9, EC 1.13.11.5
  homogentisate + O2 = 4-maleylacetoacetate + H(+) [RHEA:15449]
  Cofactors: Fe cation
  Evidence for the pathway: by sequence model
